NAD(P)(+) transhydrogenase (ferredoxin)
Rhea reaction RHEA:47000

Enzyme classification: EC 1.6.1.4, NAD(P)(+) transhydrogenase (ferredoxin)
Equation: 2 reduced [2Fe-2S]-[ferredoxin] + NADH + 2 NADP(+) + H(+) = 2 oxidized [2Fe-2S]-[ferredoxin] + NAD(+) + 2 NADPH
Left side:
- 2 x reduced [2Fe-2S]-[ferredoxin]: GENERIC:10001; reactive part [2Fe-2S](1+) (CHEBI:33738)
- 2 x NADP(+) [NADP(3−)]: CHEBI:58349; formula C21H25N7O17P3, charge -3; SMILES NC(=O)c1ccc[n+]([C@@H]2O[C@H](COP(=O)([O-])OP(=O)([O-])OC[C@H]3O[C@@H](n4cnc5c(N)ncnc54)[C@H](OP(=O)([O-])[O-])[C@@H]3O)[C@@H](O)[C@H]2O)c1
- NADH [NADH(2−)]: CHEBI:57945; formula C21H27N7O14P2, charge -2; SMILES NC(=O)C1=CN([C@@H]2O[C@H](COP(=O)([O-])OP(=O)([O-])OC[C@H]3O[C@@H](n4cnc5c(N)ncnc54)[C@H](O)[C@@H]3O)[C@@H](O)[C@H]2O)C=CC1
- H(+) [hydron]: CHEBI:15378; formula H, charge 1; SMILES [H+]
Right side:
- 2 x oxidized [2Fe-2S]-[ferredoxin]: GENERIC:10000; reactive part [2Fe-2S](2+) (CHEBI:33737)
- 2 x NADPH [NADPH(4−)]: CHEBI:57783; formula C21H26N7O17P3, charge -4; SMILES NC(=O)C1=CN([C@@H]2O[C@H](COP(=O)([O-])OP(=O)([O-])OC[C@H]3O[C@@H](n4cnc5c(N)ncnc54)[C@H](OP(=O)([O-])[O-])[C@@H]3O)[C@@H](O)[C@H]2O)C=CC1
- NAD(+) [NAD(1−)]: CHEBI:57540; formula C21H26N7O14P2, charge -1; SMILES NC(=O)c1ccc[n+]([C@@H]2O[C@H](COP(=O)([O-])OP(=O)([O-])OC[C@H]3O[C@@H](n4cnc5c(N)ncnc54)[C@H](O)[C@@H]3O)[C@@H](O)[C@H]2O)c1
Reaction SMILES (left to right): S1[Fe]S[Fe+]1.S1[Fe]S[Fe+]1.NC(=O)C1=CN([C@@H]2O[C@H](COP(=O)([O-])OP(=O)([O-])OC[C@H]3O[C@@H](N4C=NC5=C4N=CN=C5N)[C@H](O)[C@@H]3O)[C@@H](O)[C@H]2O)C=CC1.NC(=O)C1=CC=C[N+]([C@@H]2O[C@H](COP(=O)([O-])OP(=O)([O-])OC[C@H]3O[C@@H](N4C=NC5=C4N=CN=C5N)[C@H](OP(=O)([O-])[O-])[C@@H]3O)[C@@H](O)[C@H]2O)=C1.NC(=O)C1=CC=C[N+]([C@@H]2O[C@H](COP(=O)([O-])OP(=O)([O-])OC[C@H]3O[C@@H](N4C=NC5=C4N=CN=C5N)[C@H](OP(=O)([O-])[O-])[C@@H]3O)[C@@H](O)[C@H]2O)=C1.[H+]>>S1[Fe+]S[Fe+]1.S1[Fe+]S[Fe+]1.NC(=O)C1=CC=C[N+]([C@@H]2O[C@H](COP(=O)([O-])OP(=O)([O-])OC[C@H]3O[C@@H](N4C=NC5=C4N=CN=C5N)[C@H](O)[C@@H]3O)[C@@H](O)[C@H]2O)=C1.NC(=O)C1=CN([C@@H]2O[C@H](COP(=O)([O-])OP(=O)([O-])OC[C@H]3O[C@@H](N4C=NC5=C4N=CN=C5N)[C@H](OP(=O)([O-])[O-])[C@@H]3O)[C@@H](O)[C@H]2O)C=CC1.NC(=O)C1=CN([C@@H]2O[C@H](COP(=O)([O-])OP(=O)([O-])OC[C@H]3O[C@@H](N4C=NC5=C4N=CN=C5N)[C@H](OP(=O)([O-])[O-])[C@@H]3O)[C@@H](O)[C@H]2O)C=CC1
Status: approved, chemically balanced.
Cross-references: MetaCyc RXN-16837

Literature: PMID:20675474
